The role of the general amino acid control pathway in TOR-regulated gene expression
Integration of General Amino Acid Control and Target of Rapamycin (TOR) Regulatory Pathways in Nitrogen Assimilation in Yeast. Kirk A. Staschke, et al. J Biol Chem. 2010 May 28;285(22):16893-16911. PMC2878067, F9

The role of the general amino acid control pathway in TOR-regulated gene expression. Model depicting the role of GAAC in TOR-regulated gene expression including genes in the Gcn4p-dependent activation core and repression core. The top right panel illustrates a model wherein enhanced Gcn2p activity contributes to elevated Gcn4p transcriptional function. Conversely, TOR signaling serves to repress the GAAC, with elevated Gcn4p function occurring with lowered TORC1 activity.
